A pathway curated in 5 organisms.

Sub-pathway: acetaldehyde and glycine from L-threonine
Step 1 of 1:
- Low-specificity L-threonine aldolase (EC 4.1.2.48), 2 proteins: L-threonine = acetaldehyde + glycine; L-allo-threonine = acetaldehyde + glycine
- Probable low-specificity L-threonine aldolase (EC 4.1.2.48), 1 protein: L-threonine = acetaldehyde + glycine; L-allo-threonine = acetaldehyde + glycine
- Low specificity L-threonine aldolase (EC 4.1.2.48), 1 protein: L-threonine = acetaldehyde + glycine; L-allo-threonine = acetaldehyde + glycine
- Low-specificity L-threonine aldolase 1 (EC 4.1.2.48), 1 protein: L-threonine = acetaldehyde + glycine; L-allo-threonine = acetaldehyde + glycine
- Probable low-specificity L-threonine aldolase 2 (EC 4.1.2.48), 1 protein: L-threonine = acetaldehyde + glycine; L-allo-threonine = acetaldehyde + glycine

Pathway: L-threonine degradation via aldolase pathway (amino-acid degradation).
